RHEA:34979: H(+)(in) = H(+)(out)

Participants:
- H(+) [hydron] (inside): CHEBI:15378; formula H, charge 1; SMILES [H+]
- H(+) [hydron] (outside): CHEBI:15378; formula H, charge 1; SMILES [H+]
Reaction SMILES (left to right): [H+]>>[H+]
Status: approved, transport across a membrane, chemically balanced.
Cross-references: Reactome R-HSA-1222516.2; Reactome R-HSA-170026.6; Reactome R-HSA-2534378.2; Reactome R-HSA-6788999.3; Reactome R-HSA-74723.3; Reactome R-HSA-9729542.2; Reactome R-HSA-9864415.1

Enzymes curated in Swiss-Prot (158 proteins, 79 organisms):
- Danio rerio (Zebrafish) (Brachydanio rerio): tmem175, Endosomal/lysosomal proton channel TMEM175 (A5PN43; by similarity); sting1, Stimulator of interferon genes protein (E7F4N7; by similarity); otop1, Proton channel OTOP1 (Q7ZWK8; experimental; PMID:31160780, PMID:37798269); mt-atp6, ATP synthase F(0) complex subunit a (Q9MIY5; by similarity); ucp2, Dicarboxylate carrier UCP2 (Q9W720; by similarity)
- Homo sapiens (Human): SLC25A14, Brain mitochondrial carrier protein 1 (O95258; experimental; PMID:22524567, PMID:26182433); SLC25A27, Mitochondrial uncoupling protein 4 (O95847; experimental; PMID:22524567, PMID:26182433); MT-ATP6, ATP synthase F(0) complex subunit a (P00846; curator inference; PMID:37244256); SLC25A5, ADP/ATP translocase 2 (P05141; by similarity); ATP5MC1, ATP synthase F(0) complex subunit C1, mitochondrial (P05496; curator inference; PMID:37244256); SLC25A4, ADP/ATP translocase 1 (P12235; by similarity); SLC25A6, ADP/ATP translocase 3 (P12236; by similarity); UCP1, Mitochondrial brown fat uncoupling protein 1 (P25874; experimental; PMID:24196960, PMID:28781081); SLC11A2, Natural resistance-associated macrophage protein 2 (P49281; experimental; PMID:17109629); UCP2, Dicarboxylate carrier SLC25A8 (P55851; experimental; PMID:11171965, PMID:22524567, PMID:26182433, PMID:33373220); SLC25A11, Mitochondrial 2-oxoglutarate/malate carrier protein (Q02978; by similarity); OTOP1, Proton channel OTOP1 (Q7RTM1; experimental; PMID:29371428, PMID:36266567); OTOP3, Proton channel OTOP3 (Q7RTS5; by similarity); OTOP2, Proton channel OTOP2 (Q7RTS6; by similarity); STING1, Stimulator of interferon genes protein (Q86WV6; experimental; PMID:37535724, PMID:39423796, PMID:39947179); HVCN1, Voltage-gated hydrogen channel 1 (Q96D96; physiological direction left-to-right; experimental; PMID:16554753, PMID:20037153, PMID:20548053, PMID:22020278, PMID:27859356, PMID:30478045, PMID:37669933); TMEM175, Endosomal/lysosomal proton channel TMEM175 (Q9BSA9; experimental; PMID:35750034, PMID:37390818); SLC25A31, ADP/ATP translocase 4 (Q9H0C2; by similarity); ASIC5, Bile acid-sensitive ion channel (Q9NY37; by similarity)
- Mus musculus (Mouse): Mtatp6, ATP synthase F(0) complex subunit a (P00848; by similarity); Ucp1, Mitochondrial brown fat uncoupling protein 1 (P12242; experimental; PMID:23063128); Slc25a4, ADP/ATP translocase 1 (P48962; experimental; PMID:31341297); Slc11a2, Natural resistance-associated macrophage protein 2 (P49282; by similarity); Slc25a5, ADP/ATP translocase 2 (P51881; experimental; PMID:31341297); Ucp2, Dicarboxylate carrier UCP2 (P70406; experimental; PMID:21785437, PMID:25127353); Sting1, Stimulator of interferon genes protein (Q3TBT3; experimental; PMID:40185098); Hvcn1, Voltage-gated hydrogen channel 1 (Q3U2S8; physiological direction left-to-right; experimental; PMID:16556803, PMID:19805063, PMID:22569364, PMID:23165764, PMID:24584463); Slc25a31, ADP/ATP translocase 4 (Q3V132; by similarity); Otop2, Proton channel OTOP2 (Q80SX5; experimental; PMID:29371428, PMID:35920807, PMID:37053086); Otop3, Proton channel OTOP3 (Q80UF9; experimental; PMID:29371428, PMID:37023615, PMID:37053086); Otop1, Proton channel OTOP1 (Q80VM9; experimental; PMID:29371428, PMID:31160780, PMID:31543453, PMID:36596786, PMID:37798269); Slc25a11, Mitochondrial 2-oxoglutarate/malate carrier protein (Q9CR62; experimental; PMID:38577966); Atp5mc1, ATP synthase F(0) complex subunit C1, mitochondrial (Q9CR84; by similarity); Tmem175, Endosomal/lysosomal proton channel TMEM175 (Q9CXY1; by similarity); Slc25a27, Mitochondrial uncoupling protein 4 (Q9D6D0; by similarity); Asic5, Bile acid-sensitive ion channel (Q9R0Y1; experimental; PMID:20656685); Slc25a14, Brain mitochondrial carrier protein 1 (Q9Z2B2; by similarity)
- Ovis aries (Sheep): MT-ATP6, ATP synthase F(0) complex subunit a (O78752; by similarity); ATP5MC1, ATP synthase F(0) complex subunit C1, mitochondrial (P17605; by similarity); UCP1, Mitochondrial brown fat uncoupling protein 1 (W5PSH7; experimental; PMID:26038550)
- Rattus norvegicus (Rat): Sting1, Stimulator of interferon genes protein (F1M391; by similarity); Slc11a2, Natural resistance-associated macrophage protein 2 (O54902; experimental; PMID:16091957, PMID:9242408); Ucp1, Mitochondrial brown fat uncoupling protein 1 (P04633; experimental; PMID:12479871, PMID:22952235); Mt-atp6, ATP synthase F(0) complex subunit a (P05504; by similarity); Asic1, Acid-sensing ion channel 1 (P55926; experimental; PMID:9062189); Ucp2, Dicarboxylate carrier UCP2 (P56500; by similarity); Slc25a11, Mitochondrial 2-oxoglutarate/malate carrier protein (P97700; by similarity); Slc25a4, ADP/ATP translocase 1 (Q05962; by similarity); Atp5mc1, ATP synthase F(0) complex subunit C1, mitochondrial (Q06645; by similarity); Slc25a5, ADP/ATP translocase 2 (Q09073; by similarity); Tmem175, Endosomal/lysosomal proton channel TMEM175 (Q6AY05; by similarity); Otop1, Proton channel OTOP1 (Q7M734; by similarity); Asic5, Bile acid-sensitive ion channel (Q9R0W5; experimental; PMID:20656685)
- Xenopus tropicalis (Western clawed frog) (Silurana tropicalis): sting1, Stimulator of interferon genes protein (A8E5V9; by similarity); otop3, Proton channel OTOP3 (A9JTM7; experimental; PMID:30973323)
- Alligator mississippiensis (American alligator): MT-ATP6, ATP synthase F(0) complex subunit a (O47872; by similarity)
- Anas platyrhynchos (Mallard) (Anas boschas): MT-ATP6, ATP synthase F(0) complex subunit a (P50654; by similarity)
- Balaenoptera musculus (Blue whale): MT-ATP6, ATP synthase F(0) complex subunit a (P41291; by similarity)
- Balaenoptera physalus (Fin whale) (Balaena physalus): MT-ATP6, ATP synthase F(0) complex subunit a (P24945; by similarity)
- Bos grunniens (Wild yak) (Bos mutus grunniens): MT-ATP6, ATP synthase F(0) complex subunit a (Q7YCA5; by similarity)
- Bos indicus (Zebu): MT-ATP6, ATP synthase F(0) complex subunit a (Q8LTZ5; by similarity)
- Bos taurus (Bovine): MT-ATP6, ATP synthase F(0) complex subunit a (P00847; by similarity); SLC25A4, ADP/ATP translocase 1 (P02722; by similarity); UCP1, Mitochondrial brown fat uncoupling protein 1 (P10861; by similarity); SLC25A11, Mitochondrial 2-oxoglutarate/malate carrier protein (P22292; by similarity); SLC25A6, ADP/ATP translocase 3 (P32007; by similarity); ATP5MC1, ATP synthase F(0) complex subunit C1, mitochondrial (P32876; by similarity); STING1, Stimulator of interferon genes protein (Q2KI99; by similarity); SLC25A31, ADP/ATP translocase 4 (Q2YDD9; by similarity); TMEM175, Endosomal/lysosomal proton channel TMEM175 (Q32PG7; by similarity); UCP2, Dicarboxylate carrier UCP2 (Q3SZI5; by similarity); SLC25A5, ADP/ATP translocase 2 (Q8SQH5; by similarity)
- Canis lupus (Gray wolf): MT-ATP6, ATP synthase F(0) complex subunit a (Q1HKB1; by similarity)
- Canis lupus familiaris (Dog) (Canis familiaris): UCP1, Mitochondrial brown fat uncoupling protein 1 (Q9GMZ1; by similarity); UCP2, Dicarboxylate carrier UCP2 (Q9N2J1; by similarity); MT-ATP6, ATP synthase F(0) complex subunit a (Q9ZZ62; by similarity)
- Capra hircus (Goat): MT-ATP6, ATP synthase F(0) complex subunit a (Q32644; by similarity)
- Carassius auratus (Goldfish): mt-atp6, ATP synthase F(0) complex subunit a (O78684; by similarity)
- Ceratotherium simum (White rhinoceros) (Square-lipped rhinoceros): MT-ATP6, ATP synthase F(0) complex subunit a (O03200; by similarity)
- Coturnix japonica (Japanese quail) (Coturnix coturnix japonica): MT-ATP6, ATP synthase F(0) complex subunit a (P50681; by similarity)
- Cricetulus griseus (Chinese hamster) (Cricetulus barabensis griseus): MT-ATP6, ATP synthase F(0) complex subunit a (P14413; by similarity)
- Cyprinus carpio (Common carp): mt-atp6, ATP synthase F(0) complex subunit a (P24946; by similarity); ucp2, Dicarboxylate carrier UCP2 (Q9W725; by similarity)
- Dasypus novemcinctus (Nine-banded armadillo): MT-ATP6, ATP synthase F(0) complex subunit a (O21330; by similarity)
- Dicrostonyx groenlandicus (Northern collared lemming): UCP1, Mitochondrial brown fat uncoupling protein 1 (Q8K404; by similarity)
- Didelphis virginiana (North American opossum) (Didelphis marsupialis virginiana): MT-ATP6, ATP synthase F(0) complex subunit a (P41313; by similarity)
- Dugong dugon (Dugong) (Trichechus dugon): MT-ATP6, ATP synthase F(0) complex subunit a (Q8W9N1; by similarity)
- Eidolon helvum (Straw-colored fruit bat): STING1, Stimulator of interferon genes protein (A0A291NUI5; by similarity)
- Elephas maximus (Indian elephant): MT-ATP6, ATP synthase F(0) complex subunit a (Q2I3G9; by similarity)
- Equus asinus (Donkey) (Equus africanus asinus): MT-ATP6, ATP synthase F(0) complex subunit a (P92480; by similarity)
- Equus caballus (Horse): MT-ATP6, ATP synthase F(0) complex subunit a (P48662; by similarity)
- Felis catus (Cat) (Felis silvestris catus): MT-ATP6, ATP synthase F(0) complex subunit a (P48894; by similarity)
- Formosania lacustris (Oriental stream loach) (Crossostoma lacustre): mt-atp6, ATP synthase F(0) complex subunit a (P34191; by similarity)
- Gadus morhua (Atlantic cod): mt-atp6, ATP synthase F(0) complex subunit a (P55778; by similarity)
- Gallus gallus (Chicken): STING1, Stimulator of interferon genes protein (E1C7U0; by similarity); MT-ATP6, ATP synthase F(0) complex subunit a (P14092; by similarity); TMEM175, Endosomal/lysosomal proton channel TMEM175 (Q5ZKY0; by similarity)
- Gorilla gorilla gorilla (Western lowland gorilla): MT-ATP6, ATP synthase F(0) complex subunit a (Q9T9Y7; by similarity)
- Halichoerus grypus (Gray seal) (Phoca grypus): MT-ATP6, ATP synthase F(0) complex subunit a (P38591; by similarity)
- Hippopotamus amphibius (Hippopotamus): MT-ATP6, ATP synthase F(0) complex subunit a (Q9ZZY6; by similarity)
- Hylobates lar (Lar gibbon) (White-handed gibbon): MT-ATP6, ATP synthase F(0) complex subunit a (Q95706; by similarity)
- Ictidomys tridecemlineatus (Thirteen-lined ground squirrel) (Spermophilus tridecemlineatus): MT-ATP6, ATP synthase F(0) complex subunit a (Q94UY0; by similarity)
- Latimeria chalumnae (Coelacanth): MT-ATP6, ATP synthase F(0) complex subunit a (O03169; by similarity)
- Lemur catta (Ring-tailed lemur): MT-ATP6, ATP synthase F(0) complex subunit a (Q8LX27; by similarity)
- Loxodonta africana (African elephant): MT-ATP6, ATP synthase F(0) complex subunit a (Q9TA24; by similarity)
- Lycodon semicarinatus (Ryukyu odd-tooth snake) (Eumesodon semicarinatus): MT-ATP6, ATP synthase F(0) complex subunit a (O79551; by similarity)
- Macaca fascicularis (Crab-eating macaque) (Cynomolgus monkey): SLC25A31, ADP/ATP translocase 4 (Q4R8M0; by similarity)
- Mammuthus primigenius (Siberian woolly mammoth): MT-ATP6, ATP synthase F(0) complex subunit a (Q38PR7; by similarity)
- Mesocricetus auratus (Golden hamster): UCP1, Mitochondrial brown fat uncoupling protein 1 (P04575; by similarity)
- Myxine glutinosa (Atlantic hagfish): MT-ATP6, ATP synthase F(0) complex subunit a (O63912; by similarity)
- Ochotona dauurica (Daurian pika): UCP1, Mitochondrial brown fat uncoupling protein 1 (A0PC02; by similarity)
- Oncorhynchus masou (Cherry salmon) (Masu salmon): mt-atp6, ATP synthase F(0) complex subunit a (Q36964; by similarity)
- Oncorhynchus mykiss (Rainbow trout) (Salmo gairdneri): mt-atp6, ATP synthase F(0) complex subunit a (P48178; by similarity)
- Ornithorhynchus anatinus (Duckbill platypus): MT-ATP6, ATP synthase F(0) complex subunit a (Q36454; by similarity)
- Oryctolagus cuniculus (Rabbit): SLC25A4, ADP/ATP translocase 1 (O46373; by similarity); MT-ATP6, ATP synthase F(0) complex subunit a (O79432; by similarity); UCP1, Mitochondrial brown fat uncoupling protein 1 (P14271; by similarity)
- Osphranter robustus (Wallaroo) (Macropus robustus): MT-ATP6, ATP synthase F(0) complex subunit a (P92664; by similarity)
- Pan paniscus (Pygmy chimpanzee) (Bonobo): MT-ATP6, ATP synthase F(0) complex subunit a (Q9T9W9; by similarity)
- Pan troglodytes (Chimpanzee): MT-ATP6, ATP synthase F(0) complex subunit a (Q9T9W0; by similarity)
- Papio hamadryas (Hamadryas baboon): MT-ATP6, ATP synthase F(0) complex subunit a (Q9ZXX9; by similarity)
- Pelomedusa subrufa (African side-necked turtle): MT-ATP6, ATP synthase F(0) complex subunit a (O79675; by similarity)
- Petromyzon marinus (Sea lamprey): MT-ATP6, ATP synthase F(0) complex subunit a (Q35538; by similarity)
- Phoca vitulina (Harbor seal): MT-ATP6, ATP synthase F(0) complex subunit a (Q00521; by similarity)
- Phodopus sungorus (Striped hairy-footed hamster) (Djungarian hamster): UCP1, Mitochondrial brown fat uncoupling protein 1 (Q9ER18; by similarity)
- Polypterus ornatipinnis (Ornate bichir): mt-atp6, ATP synthase F(0) complex subunit a (Q95913; by similarity)
- Pongo abelii (Sumatran orangutan) (Pongo pygmaeus abelii): MT-ATP6, ATP synthase F(0) complex subunit a (P92695; by similarity); SLC25A5, ADP/ATP translocase 2 (Q5R5A1; by similarity); UCP2, Dicarboxylate carrier UCP2 (Q5R5A8; by similarity)
- Pongo pygmaeus (Bornean orangutan): MT-ATP6, ATP synthase F(0) complex subunit a (Q95A26; by similarity)
- Pteronotus parnellii (Parnell's mustached bat): STING1, Stimulator of interferon genes protein (A0A291NUG3; by similarity)
- Rhinoceros unicornis (Greater Indian rhinoceros): MT-ATP6, ATP synthase F(0) complex subunit a (Q96064; by similarity)
- Rhinolophus ferrumequinum (Greater horseshoe bat): STING1, Stimulator of interferon genes protein (A0A291NUI4; by similarity)
- Rhopalosiphum padi (Bird cherry-oat aphid) (Aphis padi): MT-ATP6, ATP synthase F(0) complex subunit a (Q9B6H6; by similarity)
- Salmo salar (Atlantic salmon): mt-atp6, ATP synthase F(0) complex subunit a (Q35920; by similarity)
- Salmo trutta (Brown trout): mt-atp6, ATP synthase F(0) complex subunit a (Q36967; by similarity)
- Scyliorhinus canicula (Small-spotted catshark) (Squalus canicula): MT-ATP6, ATP synthase F(0) complex subunit a (O79406; by similarity)
- Squalus acanthias (Spiny dogfish): MT-ATP6, ATP synthase F(0) complex subunit a (Q9ZZ49; by similarity)
- Struthio camelus (Common ostrich): MT-ATP6, ATP synthase F(0) complex subunit a (O21402; by similarity)
- Suncus murinus (Asian house shrew) (Musk shrew): UCP1, Mitochondrial brown fat uncoupling protein 1 (Q18P97; by similarity)
- Sus scrofa (Pig): ATP5MC1, ATP synthase F(0) complex subunit C1, mitochondrial (A1XQS5; by similarity); STING1, Stimulator of interferon genes protein (B8XX90; by similarity); SLC25A11, Mitochondrial 2-oxoglutarate/malate carrier protein (F1RFX9; by similarity); UCP2, Dicarboxylate carrier UCP2 (O97562; by similarity); MT-ATP6, ATP synthase F(0) complex subunit a (Q35915; by similarity); SLC25A6, ADP/ATP translocase 3 (Q6QRN9; by similarity)
- Tachyglossus aculeatus aculeatus (Southeast Australian short-beaked echidna): SLC25A5, ADP/ATP translocase 2 (Q000K2; by similarity); MT-ATP6, ATP synthase F(0) complex subunit a (Q8W9G8; by similarity)
- Tetraodon nigroviridis (Spotted green pufferfish) (Chelonodon nigroviridis): mt-atp6, ATP synthase F(0) complex subunit a (Q4JQI2; by similarity)
- Thunnus obesus (Bigeye tuna): mt-atp6, ATP synthase F(0) complex subunit a (Q36090; by similarity)
- Tropidurus hispidus (Peters' lava lizard) (Agama hispida): MT-ATP6, ATP synthase F(0) complex subunit a (O03570; by similarity)
- Tropidurus montanus (Lizard): MT-ATP6, ATP synthase F(0) complex subunit a (O03359; by similarity)
- Xenopus laevis (African clawed frog): mt-atp6, ATP synthase F(0) complex subunit a (P00849; by similarity)

Literature: PMID:31341297
